Reaction: quinolin-2-ol,NADH:oxygen oxidoreductase (8-hydroxylating)
KEGG reaction R05158

## Equation
Quinolin-2-ol + Oxygen + NADH + H+ <=> Quinolin-2,8-diol + NAD+ + H2O

## Compounds
* H2O (C00001, H2O)
* NAD+ (C00003, C21H28N7O14P2)
* NADH (C00004, C21H29N7O14P2)
* Oxygen (C00007, O2)
* H+ (C00080, H)
* Quinolin-2-ol (C06338, C9H7NO)
* Quinolin-2,8-diol (C06342, C9H7NO2)

## Substrate-product pairs
* NAD+ / NADH (RC00001)
* Quinolin-2-ol / Quinolin-2,8-diol (RC00046)

## Enzymes
* 2-hydroxyquinoline 8-monooxygenase (EC 1.14.13.61)

## Cross-references
* RHEA: 22083
